Organism: Mycobacterium bovis (strain BCG / Pasteur 1173P2)

Sub-pathway: GMP from XMP (L-Gln route)
Step 1 of 1: GMP synthase [glutamine-hydrolyzing], gene guaA (BCG_3466c), UniProt A1KP87, EC 6.3.5.2
  XMP + L-glutamine + ATP + H2O = GMP + L-glutamate + AMP + diphosphate + 2 H(+) [RHEA:11680]
  Function: Catalyzes the synthesis of GMP from XMP.
  Evidence for the pathway: by sequence model

Pathway: GMP biosynthesis (purine metabolism) in Mycobacterium bovis (strain BCG / Pasteur 1173P2).
